UMP biosynthesis via de novo pathway in Thermodesulfovibrio yellowstonii (strain ATCC 51303 / DSM 11347 / YP87)

Class: Pyrimidine metabolism

Sub-pathway: orotate from (S)-dihydroorotate (NAD(+) route)
Step 1 of 1: Dihydroorotate dehydrogenase B (NAD(+)), catalytic subunit, gene pyrD (THEYE_A0543), UniProt B5YJH1, EC 1.3.1.14
  (S)-dihydroorotate + NAD(+) = orotate + NADH + H(+) [RHEA:13513]
  Cofactors: FMN
  Location: Cytoplasm
  Function: Catalyzes the conversion of dihydroorotate to orotate with NAD(+) as electron acceptor.
